Relations of Homo sapiens RAD9B in Comparative Toxicogenomics Database, through Pathway Commons

RAD9B is affected by (+)-catechin [PMID 24763279]; Licochalcone B [PMID 33647349]; N(alpha)-methyl-L-tryptophan [PMID 31054353]; Resveratrol [PMID 23750556]; acrylamide [PMID 32763439]; aflatoxin B1 [PMID 27153756]; all-trans-retinoic acid [PMID 33167477]; ethyl methanesulfonate [PMID 23649840]; formaldehyde [PMID 23649840]; methyl methanesulfonate [PMID 23649840]; sunitinib [PMID 31533062].